Left side:
- 15-methylhexadecasphing-4-enine [15-methylhexadecasphing-4-enine(1+)]: CHEBI:70771; formula C17H36NO2, charge 1; SMILES CC(C)CCCCCCCCC/C=C/[C@@H](O)[C@@H]([NH3+])CO
- ATP [ATP(4−)]: CHEBI:30616; formula C10H12N5O13P3, charge -4; SMILES Nc1ncnc2c1ncn2[C@@H]1O[C@H](COP(=O)([O-])OP(=O)([O-])OP(=O)([O-])[O-])[C@@H](O)[C@H]1O
Right side:
- 15-methylhexadecasphing-4-enine 1-phosphate [15-methylhexadecasphing-4-enine 1-phosphate(1−)]: CHEBI:70991; formula C17H35NO5P, charge -1; SMILES CC(C)CCCCCCCCC/C=C/[C@@H](O)[C@@H]([NH3+])COP(=O)([O-])[O-]
- ADP [ADP(3−)]: CHEBI:456216; formula C10H12N5O10P2, charge -3; SMILES Nc1ncnc2c1ncn2[C@@H]1O[C@H](COP(=O)([O-])OP(=O)([O-])[O-])[C@@H](O)[C@H]1O
- H(+) [hydron]: CHEBI:15378; formula H, charge 1; SMILES [H+]
Reaction SMILES (left to right): CC(C)CCCCCCCCC/C=C/[C@@H](O)[C@@H]([NH3+])CO.NC1=NC=NC2=C1N=CN2[C@@H]1O[C@H](COP(=O)([O-])OP(=O)([O-])OP(=O)([O-])[O-])[C@@H](O)[C@H]1O>>CC(C)CCCCCCCCC/C=C/[C@@H](O)[C@@H]([NH3+])COP(=O)([O-])[O-].NC1=NC=NC2=C1N=CN2[C@@H]1O[C@H](COP(=O)([O-])OP(=O)([O-])[O-])[C@@H](O)[C@H]1O.[H+]
Status: approved, chemically balanced.

Enzymes curated in Swiss-Prot (1 proteins, 1 organisms):
- Caenorhabditis elegans: sphk-1, Sphingosine kinase 1 (Q18425; physiological direction left-to-right; curator inference)

These participants make up RHEA:34715: 15-methylhexadecasphing-4-enine + ATP = 15-methylhexadecasphing-4-enine 1-phosphate + ADP + H(+)
Gene Ontology function: GO:0008481 sphingosine kinase activity
Specific form of: a sphingoid base + ATP = a sphingoid 1-phosphate + ADP + H(+) (RHEA:51496)
